# BCR
Organism: Homo sapiens

Complexes listed under this subunit:
BCR, AFDN [PDB; PDB:2ain]
BCR x8 [PDB; PDB:1k1f, PDB:5oc7]
BCR_CD45_CD22: PTPRC, BCR, CD22 [CellChatDB, CellPhoneDB]